# SNARE-associated protein Snapin
KEGG ortholog K20002
Symbol: SNAPIN, BLOC1S7

[Pathways]
  Lysosome (map04142)

[Diseases]
  Neurodevelopmental disorder with structural brain abnormalities (H02470)

[Functional classification]
  KEGG Orthology (KO) > Brite Hierarchies > Protein families: genetic information processing > Membrane trafficking
  Membrane trafficking > SNARE > SNARE associated proteins > Others
  Membrane trafficking > Endosome - Lysosome transport > Arf GTPases and associated proteins > BLOC-one-related complex (BORC)
  Membrane trafficking > Endosome - Lysosome transport > Others > BLOC-1 complex

[Genes in model organisms]
  Homo sapiens (human): SNAPIN
  Mus musculus (house mouse): Snapin
  Drosophila melanogaster (fruit fly): Snapin
  Caenorhabditis elegans (nematode): snpn-1
  Rattus norvegicus (rat): Snapin
  Danio rerio (zebrafish): snapin

[Cross-references]
  GO: 0031083

[References]
  Chheda MG et al. Phosphorylation of Snapin by PKA modulates its interaction with the SNARE complex. Nat Cell Biol 3:331-8 (2001) doi:10.1038/35070000
  Starcevic M and Dell'Angelica EC. Identification of snapin and three novel proteins (BLOS1, BLOS2, and BLOS3/reduced pigmentation) as subunits of biogenesis of lysosome-related organelles complex-1 (BLOC-1). J Biol Chem 279:28393-401 (2004) doi:10.1074/jbc.M402513200
